Pathway: NAD(+) biosynthesis
Organism: Methanosarcina acetivorans (strain ATCC 35395 / DSM 2834 / JCM 12185 / C2A)

Class: Cofactor biosynthesis

Sub-pathway: NAD(+) from deamido-NAD(+) (ammonia route)
Step 1 of 1: NH(3)-dependent NAD(+) synthetase, gene nadE (MA_3526), UniProt Q8TK88, EC 6.3.1.5
  deamido-NAD(+) + NH4(+) + ATP = AMP + diphosphate + NAD(+) + H(+) [RHEA:21188]
  Evidence for the pathway: by sequence model

Sub-pathway: NAD(+) from nicotinamide D-ribonucleotide
Step 1 of 1: Nicotinamide-nucleotide adenylyltransferase, gene MA_3731, UniProt Q8TJP9, EC 2.7.7.1
  beta-nicotinamide D-ribonucleotide + ATP + H(+) = diphosphate + NAD(+) [RHEA:21360]
  Location: Cytoplasm
  Evidence for the pathway: by sequence model

Sub-pathway: iminoaspartate from L-aspartate (dehydrogenase route)
Step 1 of 1: L-aspartate dehydrogenase, gene nadX (MA_0958), UniProt Q8TS47, EC 1.4.1.21
  L-aspartate + NADP(+) + H2O = oxaloacetate + NH4(+) + NADPH + H(+) [RHEA:11784]
  L-aspartate + NAD(+) + H2O = oxaloacetate + NH4(+) + NADH + H(+) [RHEA:11788]
  Function: Specifically catalyzes the NAD or NADP-dependent dehydrogenation of L-aspartate to iminoaspartate.
  Evidence for the pathway: by sequence model

Sub-pathway: nicotinate D-ribonucleotide from nicotinate
Step 1 of 1: Nicotinate phosphoribosyltransferase, gene pncB (MA_2533), UniProt Q8TMW6, EC 6.3.4.21
  5-phospho-alpha-D-ribose 1-diphosphate + nicotinate + ATP + H2O = nicotinate beta-D-ribonucleotide + ADP + phosphate + diphosphate [RHEA:36163]
  Function: Catalyzes the synthesis of beta-nicotinate D-ribonucleotide from nicotinate and 5-phospho-D-ribose 1-phosphate at the expense of ATP.
  Evidence for the pathway: by sequence model

Sub-pathway: quinolinate from iminoaspartate
Step 1 of 1: Quinolinate synthase 1, gene nadA1 (MA_0959), UniProt Q8TS46, EC 2.5.1.72
  iminosuccinate + dihydroxyacetone phosphate => quinolinate + phosphate + 2 H2O + H(+) [RHEA:25888]
  Cofactors: [4Fe-4S] cluster
  Location: Cytoplasm
  Function: Catalyzes the condensation of iminoaspartate with dihydroxyacetone phosphate to form quinolinate.
  Evidence for the pathway: by sequence model
Step 1 of 1: Quinolinate synthase 2, gene nadA2 (MA_2716), UniProt Q8TME2, EC 2.5.1.72
  iminosuccinate + dihydroxyacetone phosphate => quinolinate + phosphate + 2 H2O + H(+) [RHEA:25888]
  Cofactors: [4Fe-4S] cluster
  Location: Cytoplasm
  Function: Catalyzes the condensation of iminoaspartate with dihydroxyacetone phosphate to form quinolinate.
  Evidence for the pathway: by sequence model
